Organism: Desulfovibrio desulfuricans G20
Source: RegPrecise 3
Regulator type: Transcription factor
Regulation mode: repressor
Size: 2 genes in 1 operons
Method: comparative genomics reconstruction; positions are relative to the first gene's start codon

Regulated operons:
Operon groS-groL
  Site: TTGGCACTCGCGTGAAGAGAGTGCTAA at -69 (score 7.2)
  groS (Dde_2474): Heat shock protein 60 family co-chaperone GroES
  groL (Dde_2473): Heat shock protein 60 family chaperone GroEL

Regulon: HrcA regulon
Biological process: Heat shock response
Effector: Heat shock
Regulator family: HrcA
Regulator locus tag: Dde_1026
Regulog: HrcA - Desulfovibrionales
